STIP1: innate immunity interactions
Curated in InnateDB. Organism: Homo sapiens.

Complex of 9 interactors (physical association). anti tag coimmunoprecipitation, epithelial cell, embryonic kidney cell line, PMID 21903422
KCNH2 interacts with STIP1 (physical association). anti tag coimmunoprecipitation, kidney cell line, PMID 17569659; affinity chromatography technology, PMID 17569659
STIP1 physically interacts with IRAK1 (physical interaction). anti tag coimmunoprecipitation, kidney cell line, PMID 15647277
Ubiquitination reaction involving STIP1 and UBB (ubiquitination reaction). ubiquitinase assay, T cell, T-lymphocyte cell line, PMID 24816145